One subsystem of iUTI89_1310, a genome-scale metabolic model of Escherichia coli UTI89: 10 reactions and 9 genes.

1. Phosphoribosylpyrophosphate synthetase, EC 2.7.6.1
   ATP + Alpha-D-Ribose 5-phosphate <-> AMP + H+ + 5-Phospho-alpha-D-ribose 1-diphosphate  (cytosol)
   Genes: prsA

2. ATP phosphoribosyltransferase, EC 2.4.2.17
   ATP + 5-Phospho-alpha-D-ribose 1-diphosphate -> Diphosphate + 1-(5-Phosphoribosyl)-ATP  (cytosol)
   Genes: hisG

3. Phosphoribosyl-ATP pyrophosphatase, EC 3.6.1.31
   H2O + 1-(5-Phosphoribosyl)-ATP -> H+ + Diphosphate + 1-(5-Phosphoribosyl)-AMP  (cytosol)
   Genes: hisI

4. Phosphoribosyl-AMP cyclohydrolase, EC 3.5.4.19
   H2O + 1-(5-Phosphoribosyl)-AMP -> 1-(5-Phosphoribosyl)-5-[(5-phosphoribosylamino)methylideneamino]imidazole-4-carboxamide  (cytosol)
   Genes: hisI

5. 1-(5-phosphoribosyl)-5-[(5-phosphoribosylamino)methylideneamino)imidazole-4-carboxamide isomerase, EC 5.3.1.16
   1-(5-Phosphoribosyl)-5-[(5-phosphoribosylamino)methylideneamino]imidazole-4-carboxamide <-> 5-[(5-phospho-1-deoxyribulos-1-ylamino)methylideneamino]-1-(5-phosphoribosyl)imidazole-4-carboxamide  (cytosol)
   Genes: hisA

6. Imidazole-glycerol-3-phosphate synthase, EC 4.1.3.-, 2.4.2.-
   L-Glutamine + 5-[(5-phospho-1-deoxyribulos-1-ylamino)methylideneamino]-1-(5-phosphoribosyl)imidazole-4-carboxamide -> 5-Amino-1-(5-Phospho-D-ribosyl)imidazole-4-carboxamide + D-erythro-1-(Imidazol-4-yl)glycerol 3-phosphate + L-Glutamate + H+  (cytosol)
   Genes: hisH and hisF

7. Imidazoleglycerol-phosphate dehydratase, EC 4.2.1.19
   D-erythro-1-(Imidazol-4-yl)glycerol 3-phosphate -> H2O + 3-(Imidazol-4-yl)-2-oxopropyl phosphate  (cytosol)
   Genes: hisB

8. Histidinol-phosphate transaminase, EC 2.6.1.9
   L-Glutamate + 3-(Imidazol-4-yl)-2-oxopropyl phosphate -> 2-Oxoglutarate + L-Histidinol phosphate  (cytosol)
   Genes: hisC

9. Histidinol-phosphatase, EC 3.1.3.15
   H2O + L-Histidinol phosphate -> L-Histidinol + Phosphate  (cytosol)
   Genes: hisB

10. Histidinol dehydrogenase, EC 1.1.1.23
   H2O + L-Histidinol + 2 NAD+ -> 3 H+ + L-Histidine + 2 NADH  (cytosol)
   Genes: hisD

Genes: hisG, hisB, hisC, hisD, hisH, hisF, hisI, hisA, prsA

Subsystem: Histidine Metabolism